SynGO synapse annotation of Snca
Organism: Mus musculus
Type: Gene Ontology causal activity model
Rationale: The work utilizes vGlut pHluorin in neurons deficient in alpha, beta and gamma synuclein to establish a deficit in the rate of synaptic vesicle endocytosis (figure 1a). Measuring the stimulation dependent appearance of cell surface fluorescence (exocytosis) and disappearance (endocytosis) shows a selective deficit in endocytosis (Figure 1f-h). Systematically rescuing against this defect with the heterologous expression of the individual alpha, beta and gamma synucleins identifies that each are independently capable of fully performing this function (Figure 2 b). 19/01/2018 Pim - The experiments use a triple KO animal combined with re-expression rescue experiments. - I have not created the equivalent annotation for gamma synuclein since its presence in the presynaptic terminal has not been established.. Experimental description: Material and methods. Mice. Generation and characterization of synuclein null.................. Figure 2......................neurons transfected with mouse alpha-syn...................

Annotated activities:
1. activity of Snca [PMID 25009269]
   part of: synaptic vesicle endocytosis (occurs in hippocampal formation) [PMID 25009269]

Gene products: Snca